Organisms with evidence: Allochromatium vinosum, Salmonella enterica subsp. enterica serovar Typhimurium, Archaeoglobus fulgidus, Nitratidesulfovibrio vulgaris, Megalodesulfovibrio gigas
Source: MetaCyc
The source copy stores no step order; order and directions below are inferred from shared metabolites.

Reactions in order:
1. intracellular S0 + a thiol => intracellular S0 + a perthiol (spontaneous)
   follows step 2
2. a perthiol + a [Rhd protein]-L-cysteine => a thiol + a [Rhd protein] persulfide (EC 2.8.1.-)
   enzyme: perthiol:[Rhd] sulfurtransferase [Allochromatium vinosum], encoded by rhd (Alvin_2599)
   follows step 3
3. a [Rhd protein] persulfide + a [TusA]-L-cysteine => a [TusA sulfur-carrier protein]-S-sulfanyl-L-cysteine + a [Rhd protein]-L-cysteine (EC 2.8.1.-)
   enzyme: [Rhd]-S-sulfanylcysteine:[TusA] sulfurtransferase [Allochromatium vinosum], encoded by tusA (Alvin_2600)
   follows step 4
4. a [TusA sulfur-carrier protein]-S-sulfanyl-L-cysteine + a [DsrE protein]-L-cysteine => a [DsrE protein] persulfide + a [TusA]-L-cysteine (EC 2.8.1.-)
   enzyme: [TusA]-S-sulfanylcysteine:[DsrE] sulfurtransferase [Allochromatium vinosum], encoded by dsrE (Alvin_1253) + dsrF (Alvin_1254) + dsrH (O87898)
   follows step 7
5. a [DsrC]-S-sulfanyl-L-cysteine + an oxidized unknown electron carrier => a [DsrC]-trisulfide + a reduced unknown electron carrier
   enzyme: [DsrC]-S-sulfanyl-L-cysteine oxidoreductase (trisulfide-forming), gene not recorded
   follows step 7
6. a [DsrC]-trisulfide + 3 H2O + NAD+ <=> sulfite + a [DsrC protein]-dithiol + NADH + 3 H+ (EC 1.8.1.M5)
   enzyme: dissimilatory sulfite reductase [Salmonella enterica], encoded by asrA (STM2548) + asrB (STM2549); cofactors: a [4Fe-4S] iron-sulfur cluster, siroheme
   enzyme: dissimilatory sulfite reductase [Archaeoglobus fulgidus], encoded by dsrA (AF_0423) + dsrB (AF_0424); cofactors: a [4Fe-4S] iron-sulfur cluster, siroheme
   enzyme: dissimilatory sulfite reductase [Desulfovibrio vulgaris], encoded by dsvA (DVU_0402) + dsvB (DVU_0403); cofactors: a [4Fe-4S] iron-sulfur cluster, siroheme
   enzyme: dissimilatory sulfite reductase [Desulfovibrio gigas], encoded by dsrB, dsrA; located in cytosol
7. a [DsrE protein] persulfide + a [DsrC protein]-dithiol => a [DsrE protein]-L-cysteine + a [DsrC]-S-sulfanyl-L-cysteine (EC 2.8.1.-)
   enzyme: [DsrEFH]-S-sulfanylcysteine:[DsrC] sulfurtransferase [Allochromatium vinosum], encoded by dsrC (O87899)
   follows step 4

Genes (12): rhd, tusA, dsrE, dsrF, dsrH, asrA, asrB, dsrA, dsrB, dsvA, dsvB, dsrC

The pathway described above is: sulfur oxidation IV (intracellular sulfur)

Identifier: PWY-6675
Pathway class: Sulfur Oxidation
Part of: superpathway of sulfide oxidation (phototrophic sulfur bacteria)
Expected taxonomic range: Bacteria
